Relations of Homo sapiens SNAP23 in PANTHER, through Pathway Commons
Pathway Commons derived these pairs by rule from the database's reactions. Any PMIDs belong to those reactions, and may not test the pair.

SNAP23 catalyses a step that follows the step catalysed by SLC18A1; SLC18A2.
SNAP23 catalyses a step that precedes the step catalysed by ACHE; BCHE; SLC6A4.